Possible Homo sapiens genes, matched automatically to the figure's text: MAL2, EGFR, AN

Caption: This diagram illustrates two key metabolic and immune-modulatory processes in CCA. On the left, MAL2-driven de novo lipogenesis is shown to initiate by stabilizing EGFR on the cancer cell membrane. This stabilization prevents EGFR degradation and leads to sustained EGFR signaling, triggering the PI3K/AKT signaling pathway. Activated AKT translocates to the nucleus, where it activates the lipogenic transcription factor SREBP-1. SREBP-1 induces the expression of genes responsible for lipid synthesis, promoting lipid accumulation within CCA cells, thus fueling tumor growth and contributing to an immune-suppressive TME that impairs T cell function. On the right, COX-2/PGE2-mediated immune suppression is depicted. COX-2 converts arachidonic acid into PGE2, which is secreted into the TME. PGE2 suppresses the immune response by binding to its receptors (EP2/EP4) on various immune cells. It inhibits the function of dendritic cells (DCs), promoting immune evasion, while enhancing the stability and expansion of MDSCs and Tregs, and impairing the cytotoxicity of CD8+ T cells. This multi-lineage immune suppression facilitates tumor immune evasion and progression in CCA. CCA, Cholangiocarcinoma; COX2, Cyclooxygenase-2; PGE2, Prostaglandin E2; TME, tumor microenvironment; Cdc1, Conventional Dendritic Cell, MDSC, Myeloid-Derived Suppressor Cell; Treg, Regulatory T-cell
Paper: Metabolic collusion driving immune evasion in cholangiocarcinoma: unmasking the dual control of the immuno-metabolic microenvironment. Jingnan Xue, et al. Front Immunol. 2025 Nov 28;16(NA). PMC12698618, F4
Pathway figure: This diagram illustrates two key metabolic and immune-modulatory processes in CCA
